Integrin alpha-L (gene ITGAL, UniProt P20701, HMDBP02147, locus 16p11.2); also called CD11 antigen-like family member A, CD11a antigen, LFA-1A, Leukocyte adhesion glycoprotein LFA-1 alpha chain, Leukocyte function-associated molecule 1 alpha chain

Organism: Homo sapiens
Type: enzyme
Location: Membrane; Single-pass type I membrane protein
General function: Involved in cell adhesion
Specific function: Integrin alpha-L/beta-2 is a receptor for ICAM1, ICAM2, ICAM3 and ICAM4. It is involved in a variety of immune phenomena including leukocyte-endothelial cell interaction, cytotoxic T-cell mediated killing, and antibody dependent killing by granulocytes and monocytes
Domains: VWA (PF00092), FG-GAP (PF01839), Integrin_alpha (PF00357), Integrin_alpha2 (PF08441)

Associated metabolites
Lovastatin (PMID 10493852)

Gene Ontology
Component: protein complex; macromolecular complex; integrin complex; receptor complex
Process: cellular process; cell adhesion

References
PMID 19349973, PMID 10493829, PMID 12526797, PMID 2537322, PMID 8099450, PMID 8103515, PMID 8097887, PMID 7479767, PMID 8805579, PMID 10493852